stearate biosynthesis II (bacteria and plants) (MetaCyc pathway; reactions matched in BKMS-react)

- 4-coumarate-CoA ligase (EC 6.2.1.12) [Arabidopsis thaliana 4CL1, 4CL2, 4CL3, 4CL4, 4CLL1, 4CLL2, 4CLL3, 4CLL6, 4CLL8]; long-chain-fatty-acid-CoA ligase (EC 6.2.1.3) [Homo sapiens ACSBG1, ACSBG2, ACSL1, ACSL3, ACSL4, ACSL5, ACSL6, SLC27A1, SLC27A2, SLC27A3, SLC27A4, SLC27A5; Mus musculus Acsbg1, Acsbg2, Acsl1, Acsl3, Acsl4, Acsl5, Acsl6, Slc27a1, Slc27a2, Slc27a3, Slc27a4, Slc27a5; Saccharomyces cerevisiae S288C FAA1, FAA2, FAA3, FAA4; Escherichia coli K-12 fadD; Arabidopsis thaliana LACS1, LACS2, LACS3, LACS4, LACS5, LACS6, LACS7, LACS8, LACS9; Bacillus subtilis subsp. subtilis str. 168 lcfA, lcfB]; phenylacetate-CoA ligase (EC 6.2.1.30) [Escherichia coli K-12 paaK]; OPC-8:CoA ligase (EC 6.2.1.B3); firefly luciferase (EC 1.13.12.7): ATP + a long-chain fatty acid + CoA = AMP + diphosphate + a long-chain fatty acyl-CoA
   note: general reaction; natural substrates
   ids: KEGG R00390,R01280; MetaCyc RXN-16380,RXN-7904,RXN-9623; SABIO-RK 10953,1496; BRENDA BR82,BS287
-  (EC 2.3.1); beta-ketoacyl-[acyl-carrier-protein] synthase II (EC 2.3.1.179) [Escherichia coli K-12 fabF; Bacillus subtilis subsp. subtilis str. 168 fabF]; very-long-chain 3-oxoacyl-CoA synthase (EC 2.3.1.199) [Homo sapiens ELOVL1, ELOVL2, ELOVL3, ELOVL4, ELOVL5, ELOVL6, ELOVL7; Mus musculus Elovl1, Elovl2, Elovl3, Elovl4, Elovl5, Elovl6, Elovl7; Saccharomyces cerevisiae S288C ELO1, ELO2, ELO3; Arabidopsis thaliana FDH, KCS11, KCS12, HIC, KCS14, KCS15, KCS16, KCS17, FAE1, KCS19, KCS1, KCS20]; beta-ketoacyl-[acyl-carrier-protein] synthase I (EC 2.3.1.41) [Homo sapiens FASN, OXSM; Mus musculus Fasn, Oxsm; Saccharomyces cerevisiae S288C CEM1, FAS2; Escherichia coli K-12 fabB; Arabidopsis thaliana KAS1, KAS2, KAS]: hexadecanoyl-[acyl-carrier protein] + malonyl-[acyl-carrier protein] = 3-oxooctadecanoyl-[acyl-carrier protein] + CO2 + [acyl-carrier protein]
   note: natural substrates
   ids: KEGG R07762; MetaCyc RXN-9632; SABIO-RK 11307; BRENDA BS320874
- oleoyl-[acyl-carrier-protein] hydrolase (EC 3.1.2.14) [Homo sapiens FASN, OLAH; Mus musculus Fasn, Olah; Saccharomyces cerevisiae S288C FAS1; Escherichia coli K-12 tesA; Arabidopsis thaliana FATA, FATA2]: stearoyl-[acyl-carrier protein] + H2O = [acyl-carrier protein] + stearate
   note: natural substrates, generic, protein
   ids: KEGG R08163; MetaCyc RXN-9548; BRENDA BS382837
-  (EC 2.3.1);  (EC 1.3.1); enoyl-[acyl-carrier-protein] reductase (NADH) (EC 1.3.1.9) [Saccharomyces cerevisiae S288C FAS1; Escherichia coli K-12 fabI; Arabidopsis thaliana MOD1; Bacillus subtilis subsp. subtilis str. 168 fabI]: (2E)-Octadecenoyl-[acp] + NADH + H+ <=> Octadecanoyl-[acyl-carrier protein] + NAD+
   note: natural substrates
   ids: KEGG R07765; MetaCyc RXN-9635
- 3-oxoacyl-[acyl-carrier-protein] reductase (EC 1.1.1.100) [Homo sapiens CBR4, FASN; Mus musculus Cbr4, Fasn; Saccharomyces cerevisiae S288C OAR1, FAS2; Escherichia coli K-12 fabG; Arabidopsis thaliana At1g24360; Bacillus subtilis subsp. subtilis str. 168 fabG]: (3R)-3-hydroxyoctadecanoyl-[acp] + NADP+ = 3-oxooctadecanoyl-[acp] + NADPH + H+
   note: natural substrates
   ids: MetaCyc RXN-9633
- 3-hydroxyacyl-[acyl-carrier-protein] dehydratase (EC 4.2.1.59) [Homo sapiens FASN, HTD2; Mus musculus Fasn; Saccharomyces cerevisiae S288C FAS1; Escherichia coli K-12 fabA, fabZ; Arabidopsis thaliana MTHD; Bacillus subtilis subsp. subtilis str. 168 fabZ]: (3R)-3-hydroxyoctadecanoyl-[acp] = (2E)-octadec-2-enoyl-[acp] + H2O
   note: natural substrates
   ids: MetaCyc RXN-9634
Gene names in square brackets are Swiss-Prot proteins with that EC number.